Porphyrin Metabolism (PW002462)

Organism: Saccharomyces cerevisiae S288C
Source: YMDB

Reactions of these enzymes among the pathway's metabolites
1. Protoporphyrinogen IX + oxygen => Protoporphyrin IX + Hydrogen peroxide; enzyme: Protoporphyrinogen oxidase (HEM14)
2. oxygen + Protoporphyrinogen IX => water + Protoporphyrin IX; enzyme: Protoporphyrinogen oxidase (HEM14)

Proteins
Protoporphyrinogen oxidase (HEM14, YER014W, P40012)

Metabolites
Glycine; Heme; Protoporphyrin IX; 5-Aminolevulinic acid; Coproporphyrinogen III; Ammonia; NAD; NADH; Hydroxymethylbilane; Protoporphyrinogen IX; Iron(3+); Farnesyl pyrophosphate; Uroporphyrinogen III; FAD; Uridine 5'-diphosphate; 2-trans,6-trans-farnesyl diphosphate; Pyridoxal 5'-phosphate; Iron(2+); Porphobilinogen; Succinyl-CoA; FADH2; Heme A; Hydrogen peroxide; water; oxygen; Carbon dioxide; Protoheme IX; Zinc; Bilirubin; Coproporphyrin III; Coproporphyrin I; Uroporphyrin III; Uridine diphosphate glucuronic acid; Uroporphyrin I; Biliverdin; Heme O; Carbon monoxide; Hydrogen; Coproporphyrinogen I; Uroporphyrinogen I; Bilirubin diglucuronide; D-Urobilinogen; 2Fe-2S